DtxR regulon
Corynebacterium glutamicum ATCC 13032, RegPrecise 3

Biological process: Iron homeostasis
Effector: Iron ion, (Fe2+)
Regulator family: DtxR
Regulator locus tag: cg2103
Regulog: DtxR - Corynebacteriaceae
Regulator type: Transcription factor
Regulation mode: repressor, activator
Size: 71 genes in 36 operons
Method: comparative genomics reconstruction; positions are relative to the first gene's start codon

Regulated operons:
Operon cysJ
  Site: TTAGGTTAGGTTCACCGTG at -223 (score 4.6)
  cysJ (cg3119): Ferredoxin--NADP(+) reductase, actinobacterial (eukaryote-like) type (EC 1.18.1.2)
Operon cg2796-cg2797
  Site: GAAGGCAAGCCAAACTTAA at -37 (score 4.7)
  cg2796: Hypothetical protein
  cg2797: Hypothetical protein
Operon cg2311
  Site: TCAAGTAAGGTTTACCTTA at -18 (score 4.7)
  cg2311: Predicted methyltransferase (EC 2.1.1.-)
Operon cg0527
  Site: TTAGGCTTGCCATACCTAT at -30 (score 4.8)
  cg0527: Putative ArsR family regulatory protein
Operon cg3156
  Site: TAAGGCAAGCCTAAATTAG at -116 (score 4.8)
  cg3156: Hypothetical protein
Operon cg1642
  Site: TTAGGTTAGGCAAGCCATA at -58 (score 4.8)
  cg1642: Siderophore-interacting protein
Operon cg1405
  Site: TTTTGTTAGGCTTGCCTAG at -52 (score 4.9)
  cg1405: hypothetical protein
Operon cg0955
  Site: TTACGTGAGCGTAGCCGAA at -219 (score 4)
  cg0955: Predicted secreted protein
Operon cg1088-cg1089
  Site: TTAAGTCAGTGTTACCTAA at -101 (score 4.1)
  cg1088: Predicted multidrug export ABC trasporter, ATP-binding protein 2
  cg1089: Predicted multidrug export ABC trasporter, ATP-binding protein 1
Operon hrrA
  Site: ATGAGTAAGGCTAGACTAA at -106 (score 4.4)
  hrrA (cg3247): Transcriptional regulator HrrA, LuxR family
Operon frgC-frgB-frgA
  Site: TTAGTAAAGGCTCACCTAA at -110 (score 4.7)
  frgC (cg0591): Fe-siderophore ABC transporter, permaease protein 1
  frgB (cg0590): Fe-siderophore ABC transporter, permease protein 2
  frgA (cg0589): Fe-siderophore ABC transporter, ATP-binding protein
Operon cg3394
  Site: TTAAGGTAAGTTCAGCTAA at -56 (score 4.1)
  cg3394: Predicted secreted protein
Operon cysI-cysX-cysH-cysD-cysN-cysY-cysZ
  Site: CACGGTGAACCTAACCTAA at -178 (score 4.3)
  cysI (cg3118): Ferredoxin--sulfite reductase, actinobacterial type (EC 1.8.7.1)
  cysX (cg3117): Ferredoxin-like protein involved in electron transfer
  cysH (cg3116): Adenylyl-sulfate reductase [thioredoxin] (EC 1.8.4.10)
  cysD (cg3115): Sulfate adenylyltransferase subunit 2 (EC 2.7.7.4)
  cysN (cg3114): Sulfate adenylyltransferase subunit 1 (EC 2.7.7.4)
  cysY (cg3113): Sirohydrochlorin cobaltochelatase (EC 4.99.1.3)
  cysZ (cg3112): Sulfate transporter, CysZ-type
Operon fepB1
  Site: TAAGGATAACCTTGCCTTA at -47 (score 4.9)
  fepB1 (cg0405): Predicted Fe-siderophore ABC transporter, substrate-binding protein
Operon ripA
  Site: TGAGGTTAGCGTAACCTAC at -51 (score 5)
  ripA (cg1120): Iron homeostasis transcription regulator RipA, AraC family
Operon fepB1
  Site: ATAGGATAGGTTAACCTGA at -44 (score 5)
  fepB1 (cg0748): Predicted Fe-siderophore ABC transporter, substrate-binding protein
Operon cg0470-cg0471
  Sites: TAAGGTTACCCTACCCTCT at -100 (score 4.3); TTAGGTTAAGCTAATCTAG at -51 (score 5.1)
  cg0470: Hypothetical protein
  cg0471: Hypothetical protein
Operon cg1520-cg1931
  Site: TTAGGTAAAGCTTGCCTAT at -109 (score 5.3)
  cg1520 (cg1930): putative secreted protein
  cg1931: Predicted secreted protein
Operon cbrA
  Site: TTAGGCAAGGCTACCTTTT at -23 (score 5)
  cbrA (cg2234): Fe-siderophores ABC transporter, periplasmic protein
Operon cg0922-cg0921
  Site: TAAGGTTTGCCTAATCTTT at -49 (score 4.8)
  cg0922: Predicted Fe-siderophore ABC transporter, substrate-binding protein
  cg0921: Siderophore-interacting protein
Operon ftn
  Site: TTATGCTGCGCTAACCTAT at -56 (score 4.4)
  ftn (cg2782): Ferritin
Operon sufR-sufB-sufD-sufC-sufS-sufU-sufT
  Site: TTAGGGTTCGCTTAGTTTT at -146 (score 3.8)
  sufR (cg1765): Iron-sulfur cluster biogenesis transcriptional regulator SufR, ArsR family
  sufB (cg1764): Iron-sulfur cluster assembly protein SufB
  sufD (cg1763): Iron-sulfur cluster assembly protein SufD
  sufC (cg1762): Iron-sulfur cluster assembly ATPase protein SufC
  sufS (cg1761): Cysteine desulfurase (EC 2.8.1.7), SufS subfamily
  sufU (cg1760): Iron-sulfur cluster assembly scaffold protein
  sufT (cg1759): Predicted Fe-S cluster assembly protein
Operon cg1070
  Site: ATAGGTTATCCAAGCCTAA at -37 (score 4.7)
  cg1070: Conserved hypothetical protein
Operon irp1A-irp1B-irp1C-irp1D-irp1E
  Site: GTCGGGCAGCCTAACCTAA at -59 (score 4.6)
  irp1A (cg0771): Predicted lipoprotein
  irp1B (cg0770): Predicted iron transporter, permease protein 1
  irp1C (cg0769): Predicted iron transporter, permease protein 2
  irp1D (cg0768): Predicted iron transporter, ATP-binding protein
  irp1E (cg0767): Predicted iron transporter, substrate-binding protein
Operon xerC
  Site: GTGTGTGAGGCAAGCCTAA at -112 (score 4)
  xerC (cg2224): Tyrosine recombinase
Operon fepB2
  Site: TTAGGTAAGGTTTGCATAC at -49 (score 4.6)
  fepB2 (cg1418): Fe-siderophore ABC transporter, substrate-binding protein
Operon cg0160-cg0160
  Site: AATGGTTAGGCTAACCTTA at -1 (score 5.3)
  cg0160: Predicted membrane protein
  cg0160 (cg0159): Predicted membrane protein
Operon feuB-feuC-feuA
  Site: TTAGGTTAGGCTCTAATAT at -192 (score 4.2)
  feuB (cg0926): Petrobactin ABC transporter, permease protein 1
  feuC (cg0927): Petrobactin ABC transporter, permease protein 2
  feuA (cg0928): Petrobactin ABC transporter, ATP-binding protein
Operon feuS
  Sites: AAAGGTTTGGCTTGGTTAA at -123 (score 4.5); TTTAGGTAACCTAACCTCA at -83 (score 4.2)
  feuS (cg0924): Petrobactin ABC transporter, substrate-binding protein
Operon frgD
  Site: TTGCGTTAGGATAGCCTAA at -18 (score 4.4)
  frgD (cg3404): Fe-siderophore ABC transporter, substrate-binding protein
Operon htaA-hmuT-hmuU-hmuV
  Site: TTAAGTTAGCATAGCCTTA at -160 (score 4.9)
  htaA (cg0466): Predicted membrane protein
  hmuT (cg0467): Heme ABC transporter, substrate-binding protein
  hmuU (cg0468): Heme ABC transporter, permease protein
  hmuV (cg0469): Heme ABC transporter, ATP-binding protein
Operon hmuO
  Site: GTAGGTGTGGGTAACCTAA at -139 (score 4.7)
  hmuO (cg2445): Heme oxygenase (EC 1.14.99.3)
Operon sdhC-sdhA-sdhB-cg0448
  Site: TAAAGTAAGGCTATCCTAA at -130 (score 5.2)
  sdhC (cg0445): Succinate dehydrogenase cytochrome b subunit
  sdhA (cg0446): Succinate dehydrogenase flavoprotein subunit (EC 1.3.99.1)
  sdhB (cg0447): Succinate dehydrogenase iron-sulfur protein (EC 1.3.99.1)
  cg0448: Conserved hypothetical protein
Operon cg3082-cg3083
  Site: TTCTGTGAGGTTAACTTTT at -273 (score 4.2)
  cg3082: Predicted transcriptional regulator, ArsR family
  cg3083: Predicted Co/Zn/Cd cation transporter
Operon dps
  Sites: TCAGGATAGGACAACCTAA at -80 (score 4.1); ATAAATAAGCTTAGGCTAA at -60 (score 3.9)
  dps (cg3327): Iron-binding ferritin-like antioxidant protein / Ferroxidase (EC 1.16.3.1)
Operon cglIM-cglIR-cglIIR
  Site: TTAGGATTCTCTCAACTAA at -218 (score 3.3)
  cglIM (cg1996): Modification methylase
  cglIR (cg1997): Type II restriction endonuclease
  cglIIR (cg1998): Restriction endonuclease CGLIIR protein
